Organism: Homo sapiens

Regulation collected from pathway and interaction resources:
Small molecules without a cited paper, each acts on [this gene product]: 5291 [CancerDrugsDB]
Binding partners, no direction known: SFN [HPRD, SPIKE; PMID 16189514]

Intercellular roles and location: intracellular, transmembrane

Target: CHST1
Identifier: O43916
Protein name: Carbohydrate sulfotransferase 1